Release of Hh-Np from the secreting cell

Organism: Homo sapiens
Source: Reactome R-HSA-5362798

Cholesterol and palmitoyl-modification of Hh-Np render the ligand highly hydrophobic and results in its close association with the plasma membrane of the producing cell after secretion. Hh-Np tethered in this way may cluster in sterol-rich lipid rafts where it is competent for short-range signaling. Cell surface Hh-Np also interacts with glypican components of the extracellular matrix and this interaction stabilizes the ligand and is required for its lateral spread. Together, clustering into lipid rafts and interaction with HSPGs may favour packaging of ligand into higher order forms required for ligand dispersal.
Long-range signaling requires release of Hh-Np from the secreting cell. Release is achieved through a number of possibly overlapping mechanisms. These include oligomerization into micelle-like structures, packaging into lipoprotein particles and interaction with cholesterol-binding adaptor proteins such as DISP and SCUBE2. In addition, Hh-Np can be released from the plasma membrane through proteolytic cleavage: NOTUM is a secreted enzyme that is thought to promote the release of Hh-Np by cleaving the GPI anchor of Hh-associated glypicans, while the transmembrane metalloprotease ADAM17 promotes long-range Hh signaling by removing the palmitoyl- and cholesterol-modified N- and C-termini of the membrane-associated ligand. How all these mechanisms are coordinated remains to be elucidated (reviewed in Briscoe and Therond, 2013; Gallet, 2011).
Evidence (PubMed): 21257310, 23719536

Parent pathway: Hedgehog ligand biogenesis

Steps, following the curated links (steps without a link are placed after those that make their inputs):

Reaction 1: Hh-Np binds to DISP2
Reaction: CHOL-N-palmitoyl-L-cysteine Hh + DISP2 → Hh-Np:DISP2
Location: plasma membrane
Long range signaling of Hh depends on a number of additional factors that promote the release and spread of Hh-Np ligand. Dispatched2 (DISP2) is a 12-pass transmembrane protein that was identified as being required for release and long-range signaling by Hh-Np (Burke et al, 1999; Ma et al, 2002; Nakano et al, 2004). In mammals, DISP2 has been shown to bind directly to the cholesterol moiety of Hh-Np through its first extracellular region, and this interaction is required for secretion and long-range signaling. Mutants of DISP2 that are inactive in promoting Hh long-range signaling show tighter binding to Hh-Np, suggesting that these mutants interfere with the release of Hh ligand from the plasma membrane (Tukachinsky et al, 2012). Although this pathway shows DISP2 and Hh-Np interacting at the plasma membrane, it is possible that the interaction occurs earlier in the secretory pathway and that DISP2 escorts Hh-Np to the cell surface.
In addition to binding to DISP2, the cholesterol moiety of Hh-Np is also bound by the secreted protein SCUBE2 (Tukachinsky et al, 2012; Creanga et al, 2012). Like DISP2, SCUBE2 is required for long-range signaling by Hh-Np (Johnson et al, 2012; Tukachinsky et al, 2012; Creanga et al, 2012). DISP2 and SCUBE2 recognize distinct portions of the cholesterol group on Hh-Np, suggesting a possible hand-off mechanism at the plasma membrane that allows the release of Hh from the secreting cell (Tukachinsky et al, 2012; Creanga et al, 2012).
Where:
  CHOL-N-palmitoyl-L-cysteine Hh = any of CHOL-N-palmitoyl-L-cysteine-SHH(24-197), CHOL-N-palmitoyl-L-cysteine-DHH(23-198), CHOL-N-palmitoyl-L-cysteine-IHH(28-202)
  CHOL-N-palmitoyl-L-cysteine-SHH(24-197): with glycine cholesterol ester at 197, N-palmitoyl-L-cysteine at 24
  CHOL-N-palmitoyl-L-cysteine-DHH(23-198): with glycine cholesterol ester at 198, N-palmitoyl-L-cysteine at 23
  CHOL-N-palmitoyl-L-cysteine-IHH(28-202): with glycine cholesterol ester at 202, N-palmitoyl-L-cysteine at 28
  Hh-Np:DISP2 = complex of CHOL-N-palmitoyl-L-cysteine Hh, DISP2
Evidence (PubMed): 22902404, 22609552, 22677548, 12372301, 10619433, 15110707
Follows, from another pathway: Hh-Np traffics to the plasma membrane (in Hedgehog ligand biogenesis)
Leads to: step 2

Reaction 2: Hh-Np binds SCUBE2 in the extracellular region to promote long-range signalling
Reaction: SCUBE2 [extracellular region] + Hh-Np:DISP2 [plasma membrane] → Hh-Np:SCUBE2 [extracellular region] + DISP2 [plasma membrane]
SCUBE2 is a member of a family of secreted proteins that is required for long-range signaling Hh signaling (Johnson et al, 2012; Tukachinsky et al, 2012; Creanga et al, 2013). Like DISP2, SCUBE2 binds to the cholesterol moiety of the Hh ligand, although the structural elements recognized by the two proteins are distinct. This suggests a model where Hh is released from the plasma membrane to the extracellular region via a DISP2 to SCUBE hand-off (Tukachinsky et al, 2012; Creanga et al, 2013).
Where:
  Hh-Np:SCUBE2 = complex of Hedgehog protein N product, SCUBE2
  Hedgehog protein N product = any of CHOL-N-palmitoyl-L-cysteine-SHH(24-197), CHOL-N-palmitoyl-L-cysteine-DHH(23-198), CHOL-N-palmitoyl-L-cysteine-IHH(28-202)
Evidence (PubMed): 22902404, 22609552, 22677548

Reaction 3: Hh-Np binds GPC5
Reaction: CHOL-N-palmitoyl-L-cysteine Hh + GPI-GPC5 → Hh-Np:GPI-GPC5
Location: plasma membrane
The establishment of a signaling gradient of Hh-Np is modulated in part by the interaction of the ligand with heparin sulphate proteoglycans (HSPGs) in the extracellular matrix (ECM) of the secreting cell. Interactions with HSPGs can influence Hh oligomerization and also impact the lateral and long-range spread of Hh ligand (reviewed in Gallet, 2011; Briscoe and Therond, 2013). Interactions with HSPGs can stimulate or restrict Hh signaling depending on the context and the particular proteoglycans involved (see for instance Witt et al, 2013; Li et al, 2011; Capurro et al, 2005; Capurro et al, 2012; reviewed in Gallet, 2011).
In vertebrate cells, the GPI-anchored HSPG glypican 5 (GPC5) has been shown to stimulate Hh signaling by promoting the interaction between SHH ligand and the PTCH1 receptor (Li et al, 2011; Witt et al, 2013). SHH and PTCH1 binding depends on the GAG chains of GPC5, as versions lacking the GAG insertion sites are compromised for both ligand and receptor binding, and these proteins do not stimulate Hh signaling (Li et al, 2011). Amplification of GPC5 has been observed in 20% of rhabdomyosarcomas (Williamson et al, 2007), and aberrant activation of Hh signaling in these cells promotes cellular proliferation (Li et al, 2011).
Where:
  GPI-GPC5: with 2 x O-xylosyl-L-serine, glycosylphosphatidylinositolated residue
  Hh-Np:GPI-GPC5 = complex of CHOL-N-palmitoyl-L-cysteine Hh, GPI-GPC5
Evidence (PubMed): 17210683, 23867465, 18477453, 22467855, 21257310, 23719536, 21339334
Follows, from another pathway: Hh-Np traffics to the plasma membrane (in Hedgehog ligand biogenesis)
Leads to: step 4

Reaction 4: NOTUM releases Hh-Np:GPC5 from the plasma membrane
Reaction: Hh-Np:GPI-GPC5 [plasma membrane] → Hh-Np:GPC5 [extracellular region]
Catalysed by: NOTUM [extracellular region], C-type glycerophospholipase activity (EC 3.1.4.3)
Notum is a secreted protein with phospholipase C activity that has been implicated in promoting long range Hh signaling in Drosophila (Ayers et al, 2010; Eugster et al, 2007; Takeo et al, 2005; Han et al, 2005; Giraldez et al, 2002). Notum is thought to cleave the GPI-anchor from Dally, a Drosophila glypican, to release Hh-Dally complexes from the plasma membrane of the Hh-secreting cell (Ayers et al, 2010; Han et al, 2005), although this cleavage has not been directly demonstrated. In cultured mammalian cells, NOTUM has been shown to cleave the GPI anchor of a number of glypicans to promote their release from the plasma membrane (Traister et al, 2008).
Where:
  Hh-Np:GPC5 = complex of Hedgehog protein N product, GPI-cleaved GPC5
  GPI-cleaved GPC5: with 2 x O-xylosyl-L-serine
Evidence (PubMed): 15963974, 17967162, 15647319, 12015973, 20412775, 17609110

Reaction 5: Hh-Np is cleaved by ADAM17 to promote ligand shedding
Reaction: CHOL-N-palmitoyl-L-cysteine Hh [plasma membrane] → Hh-Npp [extracellular region]
Catalysed by: ADAM17(215-824) [plasma membrane], metalloendopeptidase activity (EC 3.4.24.-)
Hh-Np can be untethered from the plasma membrane of the secreting cell by ADAM17-mediated cleavage of the lipidated N- and C-termini (Dierker et al, 2009; Ohlig et al, 2011; Ohlig et al, 2012). Shedding of SHH Np from the plasma membrane is abrogated by siRNA depletion of ADAM17, as well as in the presence of metalloprotease inhibitors or mutation of the ADAM17 catalytic E406 residue (Dierker et al, 2009). ADAM17-mediated cleavage is stimulated by heparin sulphate and likely occurs in the context of a HSPG-SHH complex although specific HSPGs have not been identified (Dierker et al, 2009). Cleavage of the cholesterol- and palmitoyl-modified termini is suggested to promote a SHH conformation that is competent to bind to the Patched receptor (Ohlig et al, 2011).
Where:
  Hh-Npp = any of SHH(34-?), DHH(23-?), IHH
Evidence (PubMed): 23118222, 21664575, 19176481
Follows, from another pathway: Hh-Np traffics to the plasma membrane (in Hedgehog ligand biogenesis)

Genes (8): ADAM17, DHH, DISP2, GPC5, IHH, NOTUM, SCUBE2, SHH